L-tryptophan degradation V (side chain pathway)

Organisms with evidence: Pseudomonas fluorescens, Xanthobacter agilis
Source: MetaCyc
The source copy stores no step order; order and directions below are inferred from shared metabolites.

Identifier: PWY-3162
Pathway class: L-tryptophan Degradation
Expected taxonomic range: Pseudomonadota
Key reactions: tryptophan amine oxidase
References: PMID 110802, 1663150, 15994, 15995

Summary:
A new metabolic pathway for the degradation of tryptophan has been discovered in Pseudomonas fluorescens (ATCC 29574) by Narumiya et al [PMID 110802].

In this pathway tryptophan is metabolized into indole-3-glyoxylate and indole-3-ketol via several routes, by the combined action of three enzymes.

Tryptophan is initially oxidized by L-tryptophan:oxygen 2-oxidoreductase (side-chain-cleaving), also called indole acetaldehyde:oxygen 2-oxidoreductase or TSO, to indole acetaldehyde and then indole-3-glycol aldehyde. The later can be further oxidized by the same enzyme to indole-3-glyoxal. Thus, three different indole aldehydes are formed from tryptophan. Next, each of the three indole aldehydes undergoes further oxidation or reduction to the corresponding indole acid or alcohol, by the action of aldehyde dehydrogenase and alcohol dehydrogenase, respectively. This results in the acids indole-3-acetate, indole-3-glycolate, and indole-3-glyoxylate, and the alcohols indole-3-ethanol, indole-3-glycol and indole-3-ketol.

Finally, TSO oxidizes indole-3-acetate to indole-3-glycolate, and indole-3-ethanol to indole-3-glycol, and further oxidizes these two intermediates to the final products, indole-3-glyoxylate and indole-3-ketol.

Thus, the side chain pathway is initiated by the formation of indole-3-acetaldehyde or indole-3-glycolaldehyde from L-tryptophan by TSO, and continues by three types of oxidoreduction modifications of the side chain; namely the consecutive oxidation at the α- carbon of the side chain by TSO, and the reduction and oxidation of the indole aldehydes to the corresponding indole alcohols and acids, as catalyzed by alcohol dehydrogenase and aldehyde dehydrogenase, respectively [PMID 110802].

This pathway coexists in P. fluorescens with the anthranilate pathway ( L-tryptophan degradation I (via anthranilate)) [PMID 1663150]. The anthranilate pathway is active during exponential growth, while the side-chain oxidase pathway is induced in stationary phase [PMID 110802]. In addition, the side-chane oxidase pathway is preferred under acidic growth conditions, while the anthranilate pathway is preferred during more alkaline conditions [PMID 1663150].

Steps:
1. L-tryptophan + oxygen + H2O + H+ => (indol-3-yl)acetaldehyde + ammonium + CO2 + hydrogen peroxide (EC 1.13.99.-; RXN-5402)
   enzyme: tryptophan amine oxidase, gene not recorded
2. (indol-3-yl)acetaldehyde + NAD(P)+ + H2O => (indol-3-yl)acetate + NAD(P)H + 2 H+ (EC 1.2.1.5; RXN-5581)
   no enzyme is linked to this step in the database
3. (indol-3-yl)acetate + oxygen + H2O => indole-3-glycolate + hydrogen peroxide (EC 1.13.99.3; RXN-5421)
   enzyme: indole-3-acetate 2R-hydroxylase, gene not recorded
4. (indol-3-yl)acetaldehyde + oxygen + H2O => indole-3-glycol aldehyde + hydrogen peroxide (EC 1.13.99.3; RXN-5422)
   enzyme: indole acetaldehyde 2R-hydroxylase, gene not recorded
   follows step 1
5. indole-3-glycol aldehyde + H2O + an oxidized unknown electron carrier => indole-3-glycolate + a reduced unknown electron carrier + H+ (EC 1.2.1.-; RXN-5442)
   no enzyme is linked to this step in the database
6. indole-3-glycolate + oxygen => indole-3-glyoxylate + hydrogen peroxide (EC 1.1.3.M5; RXN-5441)
   enzyme: (2R)-2-hydroxy-2-(indol-3-yl)acetate 2-oxidoreductase, gene not recorded
   follows step 3
7. indole-3-glycol aldehyde + oxygen => indole-3-glyoxal + hydrogen peroxide (EC 1.1.3.M5; RXN-5403)
   enzyme: (2R)-2-hydroxy-2-(indol-3-yl)acetaldehyde 2-oxidoreductase, gene not recorded
   follows step 4
8. indole-3-glyoxal + H2O + an oxidized unknown electron carrier => indole-3-glyoxylate + a reduced unknown electron carrier + H+ (EC 1.2.1.-; RXN-5445)
   no enzyme is linked to this step in the database
9. indole-3-glyoxal + NADH + H+ => indole-3-ketol + NAD+ (EC 1.1.1.-; RXN-5444)
   enzyme: indole-3-ketol dehydrogenase, gene not recorded
   follows step 7
10. (indol-3-yl)acetaldehyde + NAD(P)H + H+ => indole-3-ethanol + NAD(P)+ (EC 1.1.1.-; RXN-5603)
   no enzyme is linked to this step in the database
   follows step 1
11. indole-3-ethanol + oxygen + H2O => indole-3-glycol + hydrogen peroxide (EC 1.13.99.3; RXN-5423)
   enzyme: indole-3-ethanol 2R-hydroxylase, gene not recorded
12. indole-3-glycol aldehyde + NADH + H+ => indole-3-glycol + NAD+ (EC 1.1.1.1; RXN-5424)
   enzyme: indole-3-glycol dehydrogenase, gene not recorded
   follows step 4
13. indole-3-glycol + oxygen => indole-3-ketol + hydrogen peroxide (EC 1.1.3.M5; RXN-5443)
   enzyme: (indol-3-yl)glycol 2-oxidoreductase, gene not recorded
   follows step 11
